# MCM complex
Organism: Schizosaccharomyces pombe 972h-
Complex Portal accession: CPX-2945
Also called: MCM2-7 heterohexomer; MCM2-7; Minichromosome maintenance (Mcm) 2-7
Assembly: Heterohexamer

Essential for 'once per cell cycle' DNA replication initiation and elongation in eukaryotic cells, associates with the origins of DNA replication to form part of the pre-replicative complex. Activation of the MCM complex at origins by cyclin-dependent kinases and the Cdc7 protein kinase leads to initiation of DNA synthesis. MCM2-7 complexes unwind the double stranded DNA at the origins, recruit DNA polymerases and initiate DNA synthesis.

Properties: Two single hexameric complexes are loaded onto double-stranded origin DNA to form a double hexameric ing-shaped, toroidal complex which uses ATP binding and hydrolysis to engage DNA within its central channel.. The MCM2-MCM5 interaction appears to be the gate that promotes the opening of the MCM2–7 complex. The isolated N-terminal domain of each subunit drives assembly into a head-to-head double hexamer, Forms ATPase active sites at clefts between dimer interfaces, with one subunit contributing the P loop (a series of loops connecting adjacent parallel beta-strands), while the adjoining subunit contributes the lid, positioned C terminal to the P-loop domain. The P loop contains motifs involved in binding ATP (Walker A box) and orienting the nucleophilic water molecule (Walker B box), while the lid domain contains arginine finger motifs that contact the gamma-phosphate of ATP but only dimers of 7:3 and 4:7 appear to be active.

Gene Ontology: DNA replication origin binding (GO:0003688); premeiotic DNA replication (GO:0006279); MCM complex (GO:0042555); DNA helicase activity (GO:0003678); single-stranded DNA binding (GO:0003697)

Components:
mcm7 (DNA replication licensing factor mcm7, UniProt O75001), 1 copy
mcm4 (DNA replication licensing factor mcm4, UniProt P29458), 1 copy
mcm3 (DNA replication licensing factor mcm3, UniProt P30666), 1 copy
mcm2 (DNA replication licensing factor mcm2, UniProt P40377), 1 copy
mcm5 (DNA replication licensing factor mcm5, UniProt P41389), 1 copy
mcm6 (DNA replication licensing factor mcm6, UniProt P49731), 1 copy

EC: 3.6.4.12
Rhea reactions: RHEA:13065
Evidence: physical interaction evidence used in manual assertion (ECO:0000353); intact:EBI-913916
References: PMID 15108800, PMID 15928711, PMID 10770926